Source: MetaCyc pathway diagram

Processes:
1. D-mannitol + NAD+ <=> aldehydo-D-mannose + H+ + NADH
   catalysed by: mannitol dehydrogenase (inhibited by D-mannose, threose)
2. aldehydo-D-mannose => D-mannopyranose
3. ATP + D-mannopyranose => D-mannopyranose 6-phosphate + H+ + ADP
   catalysed by: hexokinase [chloroplast stroma]; mannokinase (needs or is activated by Mg2+) (inhibited by D-mannosamine); hexokinase (inhibited by ADP, β-D-glucose 6-phosphate); mannokinase
4. D-mannopyranose 6-phosphate <=> F6P
   catalysed by: GDP-D-mannose pyrophosphorylase / phosphomannose isomerase; phosphomannose isomerase; ManA (needs or is activated by Zn2+) (inhibited by 5-phospho-D-arabinonohydroxamate); AlgA (needs or is activated by Mg2+, Mn2+, Co2+, Ni2+) (inhibited by L-dithiothreitol); PMI [cytoplasm] (inhibited by D-mannitol 1-phosphate [cytoplasm], D-mannonate 6-phosphate [cytoplasm], 2-deoxy-6-phospho-D-gluconate [cytoplasm], D-erythrose 4-phosphate [cytoplasm])

This is the pathway mannitol degradation II

Identifier: PWY-3861
